Enzyme: Dapk3
Organism: Mus musculus
Source: iPTMnet
Note: the organism is that of the substrates

Substrates (phosphorylation sites) (1):
- Dapk3 (death-associated protein kinase 3): T265 (UniProt); PMID 16325270
